MNXR161539: Phospholipid: diacylglycerol acyltransferase (18:2(9Z,12Z)/20:5(5Z,8Z,11Z,14Z,17Z)/18:3(6Z,9Z,12Z))

Reaction: 1,2-Diacyl-sn-glycerol(18:2(9Z,12Z)/20:5(5Z,8Z,11Z,14Z,17Z)) (MNXM1091559) + Phosphatidylcholine(22:6(4Z,7Z,10Z,13Z,16Z,19Z)/18:3(6Z,9Z,12Z)) (MNXM1093816) = 1-22:6(4Z,7Z,10Z,13Z,16Z,19Z)-2-lysophosphatidylcholine (MNXM1091655) + Triacylglycerol (18:2(9Z,12Z)/20:5(5Z,8Z,11Z,14Z,17Z)/18:3(6Z,9Z,12Z)) (MNXM1094224)
Not balanced or not checked.
Compounds:
- 1,2-Diacyl-sn-glycerol(18:2(9Z,12Z)/20:5(5Z,8Z,11Z,14Z,17Z)) (MNXM1091559; biggM:12dgr182n6205n3)
- Phosphatidylcholine(22:6(4Z,7Z,10Z,13Z,16Z,19Z)/18:3(6Z,9Z,12Z)) (MNXM1093816; biggM:pc226n3183n6)
- 1-22:6(4Z,7Z,10Z,13Z,16Z,19Z)-2-lysophosphatidylcholine (MNXM1091655; biggM:1agpc226)
- Triacylglycerol (18:2(9Z,12Z)/20:5(5Z,8Z,11Z,14Z,17Z)/18:3(6Z,9Z,12Z)) (MNXM1094224; biggM:tag182n6205n3183n6)

The same reaction in each source database:
- BiGG PLDAGAT_LNA_EPA_GLNA_PC_8_c (Phospholipid: diacylglycerol acyltransferase (18:2(9Z,12Z)/20:5(5Z,8Z,11Z,14Z,17Z)/18:3(6Z,9Z,12Z))): 1-22:6(4Z,7Z,10Z,13Z,16Z,19Z)-2-lysophosphatidylcholine + Triacylglycerol (18:2(9Z,12Z)/20:5(5Z,8Z,11Z,14Z,17Z)/18:3(6Z,9Z,12Z)) = Phosphatidylcholine(22:6(4Z,7Z,10Z,13Z,16Z,19Z)/18:3(6Z,9Z,12Z)) + 1,2-Diacyl-sn-glycerol(18:2(9Z,12Z)/20:5(5Z,8Z,11Z,14Z,17Z))
